TC 1.H: Paracellular Channels
=============================

Paracellular transport occurs across intercellular tight junctions of epithelia and is important for reabsorption of ions, drugs and nutrients, particularly in the kidney. Paracellular transport is passive. It occurs outside of cells following concentration gradients and transcellular electrical potentials. Claudins tighten the paracellular cleft for solutes and form paracellular ion pores (Furuse, 2009). It is assumed that the extracellular loops specify these claudin functions. The larger first extracellular loop is critical for determining the paracellular tightness and the selective ion permeability (Krause et al., 2008). The shorter second extracellular loop may cause narrowing of the paracellular cleft and have a holding function between the opposing cell membranes.

1.H.1  The Claudin Tight Junction (Claudin1) Family
1.H.2  The Invertebrate PMP22-Claudin (Claudin2) Family
1.H.3  The 4 TMS Amastin (Amastin) Family